Pathway: glycine biosynthesis
Organism: Shigella boydii serotype 4 (strain Sb227)

Class: Amino-acid biosynthesis

Sub-pathway: glycine from L-serine
Step 1 of 1: Serine hydroxymethyltransferase, gene glyA (SBO_2579), UniProt Q31XT6, EC 2.1.2.1
  (6R)-5,10-methylene-5,6,7,8-tetrahydrofolate + glycine + H2O = (6S)-5,6,7,8-tetrahydrofolate + L-serine [RHEA:15481]
  Cofactors: pyridoxal 5'-phosphate
  Location: Cytoplasm
  Evidence for the pathway: by sequence model
